Organism: Homo sapiens

Regulation collected from pathway and interaction resources:
- CHEK1 (Serine/threonine-protein kinase Chk1) acts on [this gene product] [HPRD, PhosphoSite, iPTMnet, phosphoELM; PMID 15144186, 16964243, 19690332, 21851590]
- ATM (Serine-protein kinase ATM) acts on [this gene product] [SPIKE; PMID 17525332]
- CCNO (Cyclin-O) activates [this gene product] [SIGNOR; PMID 37197505]
- AR (Androgen receptor) regulates transcription of [this gene product] [HTRIdb; PMID 20610535]
- hsa-miR-133b targets the mRNA of [this gene product] [miRTarBase; PMID 23451058]
- Phosphorylation at Ser437 by CHEK1 [HPRD, PhosphoSite, phosphoELM]
- Binding partners, no direction known: CCNK [HINT, InnateDB, IntAct, Lit-BM-17; PMID 26748711, 32707033, 33945934, 33961781, 35271311, 22988298, 26186194]; CDC37 [HINT, Lit-BM-17; PMID 32707033, 25036637, 26186194]

Intercellular roles and location: intracellular, receptor, transmembrane

Target: CDK13
Identifier: Q14004
Protein name: Cyclin-dependent kinase 13